# SLC19A3
Organism: Homo sapiens
Protein name: Thiamine transporter 2

Ligands in cell-cell communication lists:
1. Thiamine: listed by MEBOCOST; metabolite transporter; PMID 28284395